EC 1.11.1.24: thioredoxin-dependent peroxiredoxin (BRENDA) (part 4 of 6)
Reaction: 2 R'-SH +

Protein in Trypanosoma cruzi: studied in [Piacenza 2008, Trujillo 2008]
Substrates and products in Trypanosoma cruzi: peroxynitrite + H2O2 -> nitrite + ? (CPX and MPX catalytically reduce peroxynitrite to nitrite through a fast-reacting thiol group located at the peroxidatic cysteine residue (Cys52 and Cys81 in CPX and MPX respectively), thus acting as tryparedoxin/peroxynitrite oxidoreductases) [Piacenza 2008]; H2O2 + reduced thioredoxin -> H2O + oxidized thioredoxin [Trujillo 2008]; H2O2 + tryparedoxin -> H2O + oxidized tryparedoxin [Trujillo 2008]; peroxynitrite + paredoxin -> ? [Trujillo 2008]; tert-butyl hydroperoxide + peroxynitrite -> ? [Trujillo 2008]
Cofactors in Trypanosoma cruzi: thioredoxin [Trujillo 2008]
Inhibitors (-) in Trypanosoma cruzi: H2O2 [Piacenza 2008]; peroxynitrite [Piacenza 2008]
IC50 in Trypanosoma cruzi: 0.294 mM for H2O2 (MPX, at 28°C) [Piacenza 2008]; 0.3 mM for H2O2 (CPX, at 28°C) [Piacenza 2008]; 0.4 mM for peroxynitrite (MPX, at 28°C) [Piacenza 2008]; 0.48 mM for peroxynitrite (CPX, at 28°C) [Piacenza 2008]
Localisation in Trypanosoma cruzi: cytosol (CPX) [Piacenza 2008]; mitochondrion (MPX) [Piacenza 2008]; cytosol [Trujillo 2008]
Source tissue in Trypanosoma cruzi: epimastigote [Piacenza 2008]
Variants in Trypanosoma cruzi: C52A (parasites expressing CPX C52A fail to confer peroxynitrite resistance) [Piacenza 2008]; C81A (parasites expressing MPX C81A fail to confer peroxynitrite resistance) [Piacenza 2008]
Names used in Trypanosoma cruzi: CPX (belongs to the 2-cysteine peroxiredoxin family) [Piacenza 2008]; MPX [Piacenza 2008]; tryparedoxin peroxidase [Piacenza 2008]; tryparedoxin/peroxynitrite oxidoreductase [Piacenza 2008]; TXNPx [Trujillo 2008]

Protein in Escherichia coli: studied in [Choi 2003]; bcp (P0AE52) [Jeong 2000]
Natural substrates and products in Escherichia coli: thioredoxin + linoleic acid hydroperoxide -> thioredoxin disulfide + H2O + linoleic acid (the enzyme defends against oxidative stress through decomposition of hydroperoxide) [Jeong 2000]
Substrates and products in Escherichia coli: thioredoxin + H2O2 -> thioredoxin disulfide + 2 H2O (the Vmax/Km value is about 5fold lower than the Vmax/Km value linoleic acid hydroperoxide) [Jeong 2000]; thioredoxin + linoleic acid hydroperoxide -> thioredoxin disulfide + H2O + linoleic acid [Jeong 2000]; thioredoxin + tert-butyl hydroperoxide -> thioredoxin disulfide + H2O + tert-butyl alcohol (the Vmax/Km value is about 14fold lower than the Vmax/Km value linoleic acid hydroperoxide) [Jeong 2000]
KM in Escherichia coli: 0.117 mM for linoleic acid hydroperoxide (pH 7.0, 37°C) [Jeong 2000]; 0.374 mM for tert-butyl hydroperoxide (pH 7.0, 37°C) [Jeong 2000]; 0.478 mM for H2O2 (pH 7.0, 37°C) [Jeong 2000]
Function in Escherichia coli: malfunction (Bcp null mutant grows more slowly than its wild type in aerobic culture and shows the hypersensitivity toward various oxidants such as H2O2, tert-butyl hydroperoxide, and linoleic acid hydroperoxide) [Jeong 2000]; physiological function (the enzyme defends against oxidative stress through decomposition of hydroperoxide) [Jeong 2000]
Expression in Escherichia coli: down-regulated (the expression level gradually elevates during exponential growth until mid-log phase growth beyond which the expression level is decreased) [Jeong 2000]; up-regulated (the expression level gradually elevates during exponential growth until mid-log phase growth. The enzyme (BCP) is induced 3fold by the oxidative stress given by changing the growth conditions from the anaerobic to aerobic culture) [Jeong 2000]
Variants in Escherichia coli: C45S (mutation results in a complete loss of thiol peroxidase activity) [Jeong 2000]; C50S (mutant enzyme show about 55% of wild-type activity with H2O2 as substrate) [Jeong 2000]; C99S (mutant enzyme show about 95% of wild-type activity with H2O2 as substrate) [Jeong 2000]
Subunits in Escherichia coli: dimer [Choi 2003]; monomer [Jeong 2000]
Crystal structure in Escherichia coli: hanging-drop vapor-diffusion method, structure determined at 2.2 A resolution [Choi 2003]
Names used in Escherichia coli: EcTpx (an atypical 2Cys Tpx with an intramolecular disulfide bond formed between the peroxidatic Cys61 and the resolving Cys95 residue) [Choi 2003]; bacterioferritin comigratory protein [Jeong 2000]; BCP [Jeong 2000]

Protein in Bombus ignitus: C3VVL4, C3VVL6 (C3VVL4: BiTPrx1; gene BiTPx1 encoding a 2-Cys type Prx; C3VVL6: BiPrx1; gene BiPrx1 encoding a 1-Cys type Prx) [Hu 2010]
Substrates and products in Bombus ignitus: 2 thioredoxin + ROOH -> thioredoxin disulfide + H2O + ROH [Hu 2010]
Function in Bombus ignitus: regulation of BiPrx1 and BiTPx1 expression via reduction of transcript levels in the fat body with RNA interference, overview. RNAi-induced BiPrx1 knockdown in worker bees causes upregulated expression of BiTPx1. Reciprocally, BiTPx1 RNAi knockdown causes upregulation of BiPrx1 expression in the fat body [Hu 2010]
Expression in Bombus ignitus: up-regulated (RNAi-induced BiPrx1 knockdown in worker bees causes upregulated expression of BiTPx1. Reciprocally, BiTPx1 RNAi knockdown causes upregulation of BiPrx1 expression in the fat body) [Hu 2010]
Source tissue in Bombus ignitus: epidermis [Hu 2010]; fat body [Hu 2010]; midgut [Hu 2010]; not in the hemolymph [Hu 2010]; muscle [Hu 2010]
Variants in Bombus ignitus: RNAi-induced BiPrx1 knockdown in worker bees causes upregulated expression of BiTPx1. Reciprocally, BiTPx1 RNAi knockdown causes upregulation of BiPrx1 expression in the fat body [Hu 2010]
Subunits in Bombus ignitus: x * 25000, BiTPx1, SDS-PAGE [Hu 2010]; x * 27000, BiPrx1, SDS-PAGE [Hu 2010]
Molecular weight in Bombus ignitus: 25000 Da (x * 25000, BiTPx1, SDS-PAGE) [Hu 2010]; 27000 Da (x * 27000, BiPrx1, SDS-PAGE) [Hu 2010]
pH optimum in Bombus ignitus: 7 (assay at) [Hu 2010]
Cloning in Bombus ignitus: gene BiPrx1, encoding a 1-Cys type Prx, DNA and amino acid sequence determination and analysis, sequence comparison and phylogenetic analysis, determination of the transcriptional expression profile of BiPrx1, expression in Spodoptera frugiperda Sf9 cells using baculovirus transfection system [Hu 2010]; gene BiTPx1, encoding a 2-Cys type Prx, DNA and amino acid sequence determination and analysis, sequence comparison and phylogenetic analysis, transcriptional expression profile of BiTPx1, expression in Spodoptera frugiperda Sf9 cells using baculovirus transfection system [Hu 2010]
Names used in Bombus ignitus: 1-Cys type Prx [Hu 2010]; 2-Cys type Prx [Hu 2010]; BiPrx1 [Hu 2010]; BiTPx1 [Hu 2010]

Protein in Mycobacterium tuberculosis: studied in [Trujillo 2006, Hugo 2009, Trujillo 2008]
Substrates and products in Mycobacterium tuberculosis: peroxinitrite + thioredoxin -> ? [Trujillo 2006]; H2O2 + reduced thioredoxin -> H2O + oxidized thioredoxin [Hugo 2009, Trujillo 2008]; peroxynitrite + reduced thioredoxin -> ? (AhpE reduces peroxynitrite 2 orders of magnitude faster than H2O2) [Hugo 2009]; H2O2 + tryparedoxin -> H2O + oxidized tryparedoxin [Trujillo 2008]; peroxynitrite + paredoxin -> ? [Trujillo 2008]; tert-butyl hydroperoxide + peroxynitrite -> ? [Trujillo 2008]
Cofactors in Mycobacterium tuberculosis: thioredoxin [Hugo 2009, Trujillo 2008]
Variants in Mycobacterium tuberculosis: C60S (inactive mutant enzyme) [Trujillo 2006]; C80S (mutant is indistinguishable from the wild-type enzyme) [Trujillo 2006]; C93S (the mutant is fully active as a thioredoxin-dependent peroxidase and remains active despite exposure to peroxynitrite, pronounced instability of the mutant enzyme under oxidizing conditions) [Trujillo 2006]
Molecular weight in Mycobacterium tuberculosis: 19320 Da (electrospray ionization mass spectrometry) [Hugo 2009]
pH stability in Mycobacterium tuberculosis: 4.5 (AhpE is unstable and precipitates under low pH conditions (below pH 4.5)) [Hugo 2009]
Stability in Mycobacterium tuberculosis: addition of 1 mM N-acetylcysteine to AhpE treated with equimolar H2O2 results in a destabilization of the dimer, leading to lower molecular weight species [Hugo 2009]
Cloning in Mycobacterium tuberculosis: expressed in Escherichia coli BL21(DE3) cells [Hugo 2009]
Names used in Mycobacterium tuberculosis: MtTPx [Trujillo 2006]; AhpE (a 1-Cys peroxiredoxin) [Hugo 2009]; alkyl hydroperoxide reductase [Hugo 2009]; Rv2238c [Hugo 2009]; Tpx [Trujillo 2008]

Protein in Fasciola hepatica: P91883 [Sekiya 2006]; studied in [Donnelly 2008]
Reaction and mechanism in Fasciola hepatica: 2 R'-SH + ROOH = R'-S-S-R' + H2O + ROH (the enzyme exhibits a saturable, single-displacement-like reaction mechanism rather than non-saturable double displacement (ping-pong) enzyme substitution mechanism) [Sekiya 2006]
Natural substrates and products in Fasciola hepatica: peroxiredoxin induces the expression of Ym1 in macrophages and the development of Th2 immune responses, peroxiredoxin activates macrophages independently of interleukin-4 and interleukin-13 [Donnelly 2008]
Substrates and products in Fasciola hepatica: cumene hydroperoxide + reduced thioredoxin -> ? [Sekiya 2006]; H2O2 + reduced thioredoxin -> H2O + oxidized thioredoxin [Sekiya 2006]; tert-butyl hydroperoxide + reduced thioredoxin -> ? [Sekiya 2006]
KM in Fasciola hepatica: 0.0127 mM for cumene hydroperoxide (22°C, pH 7.0) [Sekiya 2006]; 0.0186 mM for tert-butyl hydroperoxide (22°C, pH 7.0) [Sekiya 2006]; 0.03 mM for H2O2 (22°C, pH 7.0) [Sekiya 2006]
kcat in Fasciola hepatica: 6.3 s-1 for cumene hydroperoxide (22°C, pH 7.0) [Sekiya 2006]; 7.6 s-1 for tert-butyl hydroperoxide (22°C, pH 7.0) [Sekiya 2006]; 15.8 s-1 for H2O2 (22°C, pH 7.0) [Sekiya 2006]
Cloning in Fasciola hepatica: expressed in Escherichia coli [Donnelly 2008]
Purification in Fasciola hepatica: recombinant enzyme [Sekiya 2006]; nickel-chelate affinity column chromatography [Donnelly 2008]
Names used in Fasciola hepatica: 2-Cys peroxiredoxin [Sekiya 2006]; FhePrx [Sekiya 2006]; Prx [Donnelly 2008]

Protein in Cereibacter sphaeroides: studied in [Wakita 2007]
Substrates and products in Cereibacter sphaeroides: cumene hydroperoxide + reduced thioredoxin -> 2-phenylpropan-2-ol + oxidized thioredoxin + H2O [Wakita 2007]; H2O2 + reduced thioredoxin -> H2O + oxidized thioredoxin [Wakita 2007]
Cofactors in Cereibacter sphaeroides: thioredoxin (dependent) [Wakita 2007]
KM in Cereibacter sphaeroides: 0.00475 mM for H2O2 (PrxT, in 50 mM HEPES/NaOH, pH 7.3, at 25°C) [Wakita 2007]; 0.00665 mM for cumene hydroperoxide (PrxT, in 50 mM HEPES/NaOH, pH 7.3, at 25°C) [Wakita 2007]; 0.00848 mM for cumene hydroperoxide (PrxQ, in 50 mM HEPES/NaOH, pH 7.3, at 25°C) [Wakita 2007]; 0.00856 mM for H2O2 (PrxQ, in 50 mM HEPES/NaOH, pH 7.3, at 25°C) [Wakita 2007]
kcat in Cereibacter sphaeroides: 0.274 s-1 for cumene hydroperoxide (PrxT, in 50 mM HEPES/NaOH, pH 7.3, at 25°C) [Wakita 2007]; 0.281 s-1 for cumene hydroperoxide (PrxQ, in 50 mM HEPES/NaOH, pH 7.3, at 25°C) [Wakita 2007]; 0.285 s-1 for H2O2 (PrxQ, in 50 mM HEPES/NaOH, pH 7.3, at 25°C) [Wakita 2007]; 0.285 s-1 for H2O2 (PrxT, in 50 mM HEPES/NaOH, pH 7.3, at 25°C) [Wakita 2007]
Variants in Cereibacter sphaeroides: C44S (inactive) [Wakita 2007]; C80S (reduced activity) [Wakita 2007]
Cloning in Cereibacter sphaeroides: chitin-tagged protein is expressed in Escherichia coli BL21(DE3) cells [Wakita 2007]
Purification in Cereibacter sphaeroides: with chitin beads [Wakita 2007]
Names used in Cereibacter sphaeroides: PrxQ [Wakita 2007]; PrxT [Wakita 2007]; type II peroxiredoxin [Wakita 2007]

Protein in Salmonella enterica subsp. enterica serovar Typhimurium: ahpC (P0A251) [Parsonage 2008]
Substrates and products in Salmonella enterica subsp. enterica serovar Typhimurium: cumene hydroperoxide + reduced thioredoxin -> 2-phenylpropan-2-ol + oxidized thioredoxin + H2O [Parsonage 2008]; ethyl hydroperoxide + reduced thioredoxin -> ? + oxidized thioredoxin [Parsonage 2008]; H2O2 + reduced thioredoxin -> H2O + oxidized thioredoxin [Parsonage 2008]; linoleic acid hydroperoxide + reduced thioredoxin -> ? + oxidized thioredoxin [Parsonage 2008]; tert-butyl hydroperoxide + reduced thioredoxin -> tert-butanol + oxidized thioredoxin + H2O [Parsonage 2008]
Cofactors in Salmonella enterica subsp. enterica serovar Typhimurium: thioredoxin [Parsonage 2008]
Inhibitors (-) in Salmonella enterica subsp. enterica serovar Typhimurium: neither tert-butyl hydroperoxide nor cumene hydroperoxide demonstrate any observable inactivation of the enzyme, even when present at concentrations as high as 60 mM [Parsonage 2008]
KM in Salmonella enterica subsp. enterica serovar Typhimurium: 0.0014 mM for H2O2 (in 50 mM potassium phosphate pH 7.0, at 25°C) [Parsonage 2008]; 0.0045 mM for Ethyl hydroperoxide (in 50 mM potassium phosphate pH 7.0, at 25°C) [Parsonage 2008]; 0.107 mM for cumene hydroperoxide (in 50 mM potassium phosphate pH 7.0, at 25°C) [Parsonage 2008]; 0.238 mM for tert-butyl hydroperoxide (in 50 mM potassium phosphate pH 7.0, at 25°C) [Parsonage 2008]
kcat in Salmonella enterica subsp. enterica serovar Typhimurium: 52 s-1 for cumene hydroperoxide (in 50 mM potassium phosphate pH 7.0, at 25°C) [Parsonage 2008]; 52.4 s-1 for H2O2 (in 50 mM potassium phosphate pH 7.0, at 25°C) [Parsonage 2008]; 52.7 s-1 for Ethyl hydroperoxide (in 50 mM potassium phosphate pH 7.0, at 25°C) [Parsonage 2008]; 54.7 s-1 for tert-butyl hydroperoxide (in 50 mM potassium phosphate pH 7.0, at 25°C) [Parsonage 2008]
Names used in Salmonella enterica subsp. enterica serovar Typhimurium: 2-Cys Prx [Parsonage 2008]; AhpC [Parsonage 2008]; alkyl hydroperoxide reductase C component [Parsonage 2008]

Protein in Thunnus maccoyii: Prx2 (A9QKS0) [Sutton 2010]
Substrates and products in Thunnus maccoyii: 2 thioredoxin + cumene hydroperoxide -> thioredoxin disulfide + H2O + 2-phenylpropan-2-ol [Sutton 2010]; 2 thioredoxin + H2O2 -> thioredoxin disulfide + 2 H2O [Sutton 2010]; 2 thioredoxin + t-butyl hydroperoxide -> thioredoxin disulfide + H2O + t-butanol [Sutton 2010]
KM in Thunnus maccoyii: SBT Prx displays Michaelis-Menten kinetics with Trx but sigmoidal kinetics with H2O2 and CuOOH [Sutton 2010]; 0.012 mM for thioredoxin (pH 7.5, 25°C, recombinant enzyme) [Sutton 2010]
Function in Thunnus maccoyii: the fish Prx 2 contains the GGLG motif associated with the sensitivity of eukaryotic typical 2-Cys Prx proteins to overoxidation and consequent inactivation by H2O2 [Sutton 2010]; physiological function (peroxiredoxins are cysteine-dependent peroxidases that function as antioxidant enzymes and also in H2O2-mediated cell signaling) [Sutton 2010]
Subunits in Thunnus maccoyii: x * 21800, SDS-PAGE and sequence calculation [Sutton 2010]; the native SBT Prx enzyme exists as a mixture of dimers, tetramers, decamers and a higher order aggregate [Sutton 2010]
Molecular weight in Thunnus maccoyii: 21800 Da (x * 21800, SDS-PAGE and sequence calculation) [Sutton 2010]; 250000 Da (recombinant enzyme, peak 1, gel filtration) [Sutton 2010]; 400000 Da (recombinant enzyme, peak 2, gel filtration) [Sutton 2010]
pH optimum in Thunnus maccoyii: 6-7 [Sutton 2010]
Temperature optimum in Thunnus maccoyii: 25 °C (assay at) [Sutton 2010]
Cloning in Thunnus maccoyii: Prx 2, DNA and amino acid sequence determination and analysis, sequence comparisons and phylogenetic analysis, functional expression in Escherichia coli [Sutton 2010]
Purification in Thunnus maccoyii: recombinant Prx 2 from Escherichia coli by nickel affinity chromatography and gel filtration [Sutton 2010]
Names used in Thunnus maccoyii: Prx 2 [Sutton 2010]; typical 2-Cys peroxiredoxin [Sutton 2010]

Protein in Leishmania infantum: studied in [Castro 2002]
Substrates and products in Leishmania infantum: cumene hydroperoxide + tryparedoxin 2 -> 2-phenylpropan-2-ol + oxidized tryparedoxin 2 (57% of the activity with H2O2) [Castro 2002]; H2O2 + tryparedoxin 2 -> H2O + oxidized tryparedoxin 2 [Castro 2002]; linoleic acid hydroperoxide + tryparedoxin 2 -> ? (7.8% of the activity with H2O2) [Castro 2002]; tryparedoxin peroxidase activity. The enzyme does not follow a classic ping-pong mechanism [Castro 2002]; phosphatidyl choline hydroperoxide + tryparedoxin 2 -> ? (3.8% of the activity with H2O2) [Castro 2002]; tert-butyl hydroperoxide + reduced thioredoxin -> tert-butanol + oxidized thioredoxin + H2O (9.5% of the activity with tert-butyl hydroperoxide and tryparedoxin 2) [Castro 2002]; tert-butyl hydroperoxide + tryparedoxin 2 -> tert-butanol + oxidized tryparedoxin 2 (95% of the activity with H2O2) [Castro 2002]
KM in Leishmania infantum: 0.0091 mM for tert-butyl hydroperoxide (pH 7.6, 25°C) [Castro 2002]; 0.0319 mM for tryparedoxin 2 (pH 7.6, 25°C) [Castro 2002]
kcat in Leishmania infantum: 37 s-1 for tryparedoxin 2 (pH 7.6, 25°C) [Castro 2002]
Localisation in Leishmania infantum: mitochondrion [Castro 2002]
Subunits in Leishmania infantum: decamer (10 * 27345, the enzyme exists as a homodecameric ring structure composed of five dimers, MALDI-TOF spectrometry) [Castro 2002]
Molecular weight in Leishmania infantum: 27345 Da (10 * 27345, the enzyme exists as a homodecameric ring structure composed of five dimers, MALDI-TOF spectrometry) [Castro 2002]
Cloning in Leishmania infantum: expression in Escherichia coli as an N-terminally His-tagged protein [Castro 2002]
Names used in Leishmania infantum: LimTXNPx [Castro 2002]; peroxiredoxin [Castro 2002]

Protein in Azumapecten farreri: B3SP74 (Zhikong scallop) [Cong 2009]
Substrates and products in Azumapecten farreri: H2O2 + reduced thioredoxin -> H2O + oxidized thioredoxin [Cong 2009]
Source tissue in Azumapecten farreri: adductor [Cong 2009]; gill filament [Cong 2009]; gonad [Cong 2009]; heart [Cong 2009]; hemocyte [Cong 2009]; hemocyte (stimulation of Listonella anguillarum significantly enhances the mRNA expression of PRX in hemocytes) [Cong 2009]; kidney [Cong 2009]
Molecular weight in Azumapecten farreri: 20100 Da (calculated from amino acid sequence) [Cong 2009]; 20100 Da (estimated from amino acid sequence) [Cong 2009]
pI in Azumapecten farreri: 8.2 (calculated from amino acid sequence) [Cong 2009]; 8.2 (estimated from amino acid sequence) [Cong 2009]
Cloning in Azumapecten farreri: expressed in Escherichia coli JM109 cells [Cong 2009]
Names used in Azumapecten farreri: peroxiredoxin V (an atypical 2-Cys peroxiredoxin) [Cong 2009]; Prx V [Cong 2009]; Prx V (PRX V is an atypical 2-Cys PRX that can form intramolecular disulfide bridges through the N-terminal and C-terminal cysteines) [Cong 2009]

Protein in Schizosaccharomyces pombe: studied in [Vivancos 2005]; tpx1 (O74887) [Jara 2007]
Natural substrates and products in Schizosaccharomyces pombe: Tpx1 is an upstream activator of Pap1. At low H2O2 concentrations, this oxidant scavenger can transfer a redox signal to Pap1, whereas higher concentrations of the oxidant inhibit the Tpx1-Pap1 redox relay through the temporal inactivation of Tpx1 by oxidation of its catalytic cysteine to a sulfinic acid. This cysteine modification can be reversed by the sulfiredoxin Srx1, its expression in response to high doses of H2O2 strictly depending on active Sty1. Tpx1 oxidation to the cysteine-sulfinic acid and its reversion by Srx1 constitutes a redox switch in H2O2 signaling, restricting Pap1 activation within a narrow range of H2O2 concentrations [Vivancos 2005]
Substrates and products in Schizosaccharomyces pombe: H2O2 + reduced dithiothreitol -> H2O + oxidized dithiothreitol [Jara 2007]; H2O2 + reduced thioredoxin -> H2O + oxidized thioredoxin [Jara 2007]
Inhibitors (-) in Schizosaccharomyces pombe: H2O2 (high concentrations of H2O2 temporarily inactivate Tpx1) [Jara 2007]
Variants in Schizosaccharomyces pombe: C169S (decreased activity) [Jara 2007]; C48S (completely inactive) [Jara 2007]
Subunits in Schizosaccharomyces pombe: dimer [Jara 2007]
Oxidation stability in Schizosaccharomyces pombe: inactivation of Tpx1 by oxidation of its catalytic cysteine to a sulfinic acid is always preceded by a sulfinic acid form in a covalently linked dimer [Jara 2007]
Cloning in Schizosaccharomyces pombe: expressed in Escherichia coli strain FB810 [Jara 2007]
Purification in Schizosaccharomyces pombe: GSH-Sepharose 4B bead chromatography [Jara 2007]
Names used in Schizosaccharomyces pombe: TPx1 [Vivancos 2005, Jara 2007]; 2-Cys peroxiredoxin [Jara 2007]; two-cysteine peroxiredoxin [Jara 2007]

Protein in Arabidopsis thaliana: ecotype Columbia [Lamkemeyer 2006]
Natural substrates and products in Arabidopsis thaliana: Prx Q attaches to photosystem II and has a specific function distinct from 2-Cys peroxiredoxin in protecting photosynthesis. Its absence causes metabolic changes that are sensed and trigger appropriate compensatory responses [Lamkemeyer 2006]
Substrates and products in Arabidopsis thaliana: cumene hydroperoxide + reduced thioredoxin -> 2-phenylpropan-2-ol + oxidized thioredoxin + H2O [Lamkemeyer 2006]; H2O2 + reduced thioredoxin -> H2O + oxidized thioredoxin [Lamkemeyer 2006]; linoleoyl hydroperoxide + reduced thioredoxin -> ? [Lamkemeyer 2006]; insignificant affinity towards complex phospholipid hydroperoxide [Lamkemeyer 2006]; tert-butyl hydroperoxide + reduced thioredoxin -> tert-butanol + oxidized thioredoxin + H2O [Lamkemeyer 2006]
Localisation in Arabidopsis thaliana: chloroplast (peroxiredoxin Q represents about 0.3% of chloroplast proteins. It attaches to the thylakoid membrane and is detected in preparations enriched in photosystem II complexes) [Lamkemeyer 2006]
Source tissue in Arabidopsis thaliana: flower (containing green sepals) [Lamkemeyer 2006]; leaf (about equal acttivity in young and mature leaves. The amount of Prx Q is decreased in senescent leaves) [Lamkemeyer 2006]; no activity in root [Lamkemeyer 2006]; stem [Lamkemeyer 2006]
Names used in Arabidopsis thaliana: peroxiredoxin Q [Lamkemeyer 2006]; Prx Q [Lamkemeyer 2006]

Protein in Opisthorchis viverrini: B4Y9T5 [Suttiprapa 2008, Nusai 2017]
Inhibitors (-) in Opisthorchis viverrini: praziquantel (Opisthorchis viverrini infection predisposes the infected for cholangiocarcinoma, a cancer of the gall bladder and its ducts. Praziquantel is the drug most commonly used to cure the Opisthorchis viverrini. In the case of drug resistance of Opisthorchis viverrini, this causes the decreased cure efficiency of praziquantel. Therefore, the invention of a new drug used to supplement or substitute praziquantel especially in the case of drug resistance of Opisthorchis viverrini is very necessary. Study of drug likeness of praziquantel derivatives for the inhibition of thioredoxin peroxidase in Opisthorchis viverrini by molecular docking method. The derivative, most suitable for development as a drug for inhibiting thioredoxin peroxidase, is the derivative substituted with -CH2CH2OCH3 in R3 position) [Nusai 2017]
Source tissue in Opisthorchis viverrini: adult [Suttiprapa 2008]; egg [Suttiprapa 2008]; metacercaria [Suttiprapa 2008]; TPx is also detected in bile fluid and bile duct epithelial cells surrounding the flukes 2 weeks after infection of hamsters with Opisthorchis viverrini [Suttiprapa 2008]
Subunits in Opisthorchis viverrini: homodimer (2 * 25000, SDS-PAGE) [Suttiprapa 2008]
Molecular weight in Opisthorchis viverrini: 23570 Da (monomer, calculated from amino acid sequence) [Suttiprapa 2008]; 25000 Da (2 * 25000, SDS-PAGE) [Suttiprapa 2008]; 50000 Da (non-reducing and non-denaturing SDS-PAGE) [Suttiprapa 2008]
Cloning in Opisthorchis viverrini: expressed as soluble protein in Escherichia coli [Suttiprapa 2008]
Purification in Opisthorchis viverrini: TALON metal affinity resin column chromatography [Suttiprapa 2008]
Names used in Opisthorchis viverrini: thioredoxin peroxidase [Suttiprapa 2008]; Tpx [Suttiprapa 2008]

Protein in Pyrococcus horikoshii: ahpC (O58966) [Kashima 2003, Kawakami 2004]
Substrates and products in Pyrococcus horikoshii: cumene hydroperoxide + dithiothreitol -> 2-phenylpropan-2-ol + oxidized dithiothreitol [Kawakami 2004]; H2O2 + dithiothreitol -> H2O + oxidized dithiothreitol [Kawakami 2004]
Function in Pyrococcus horikoshii: physiological function (the enzyme may play an important role in the resistance against oxygen) [Kashima 2003]; metabolism (the enzyme plays an important role in the antioxidant defense system (peroxide-scavenging system) in an anaerobic archaeon Pyrococcus horikoshii) [Kawakami 2004]
Expression in Pyrococcus horikoshii: up-regulated (in Pyrococcus horikoshii cells the enzyme is induced by oxygen and hydrogen peroxide) [Kashima 2003]; up-regulated (transcription of the gene increases by the addition of exogenous oxygen and by the addition of an oxidative stress-inducing reagent, and reaches maximum within 30 min) [Kawakami 2004]
Subunits in Pyrococcus horikoshii: x * 25000, SDS-PAGE [Kawakami 2004]
Molecular weight in Pyrococcus horikoshii: 25000 Da (SDS-PAGE) [Kawakami 2004]
Thermal stability in Pyrococcus horikoshii: 90 °C (20 min, activity not lost) [Kawakami 2004]
Oxidation stability in Pyrococcus horikoshii: the enzyme seems to be sensitive to oxygen but forms a thioredoxin-dependent system to eliminate reactive oxygen species in Pyrococcus horikoshii [Kashima 2003]
Cloning in Pyrococcus horikoshii: expression in Escherichia coli [Kashima 2003, Kawakami 2004]
Names used in Pyrococcus horikoshii: PH1217 protein [Kashima 2003]; PH1217 [Kawakami 2004]

Protein in Sedum lineare: PRXQ (Q9MB35) [Kong 2000]
Substrates and products in Sedum lineare: thioredoxin + cumene hydroperoxide -> thioredoxin disulfide + H2O + cumene hydroxide [Kong 2000]; thioredoxin + H2O2 -> thioredoxin disulfide + 2 H2O [Kong 2000]; thioredoxin + tert-butyl hydroperoxide -> thioredoxin disulfide + H2O + tert-butyl alcohol [Kong 2000]
Source tissue in Sedum lineare: stem leaf [Kong 2000]
Variants in Sedum lineare: C44S (expression of PrxQ suppresses the hypersensitivity of an Escherichia coli bcp mutant to peroxides, indicating that it might exert an antioxidant activity in vivo. Escherichia coli bcp cells producing the mutant enzyme show the same sensitivities to the organic peroxides as those of the control bcp cells) [Kong 2000]; C49S (expression of PrxQ suppresses the hypersensitivity of an Escherichia coli bcp mutant to peroxides, indicating that it might exert an antioxidant activity in vivo. Escherichia coli bcp cells producing the mutant enzyme show the same sensitivities to the organic peroxides as those of the control bcp cells. Except that the bcp cells producing C49S show partial resistance to tert-butyl hydroperoxide) [Kong 2000]
Subunits in Sedum lineare: monomer (1 * 17000, SDS-PAGE, the enzyme does not form a homodimer under non-reducing conditions, even after treatment with H2O2) [Kong 2000]
Molecular weight in Sedum lineare: 16699 Da (calculated from sequence) [Kong 2000]; 17000 Da (SDS-PAGE) [Kong 2000]
pI in Sedum lineare: 9.7 (calculated from sequence) [Kong 2000]
Cloning in Sedum lineare: expression in Escherichia coli overexpression system (BL21 DE3)pKD601. Expression of PrxQ suppresses the hypersensitivity of an Escherichia coli bcp mutant to peroxides, indicating that it might exert an antioxidant activity in vivo [Kong 2000]
Purification in Sedum lineare: wild-type and mutant enzymes C44S and C49S [Kong 2000]
Names used in Sedum lineare: PrxQ [Kong 2000]

References:
[Castro 2002] Castro, H.; Budde, H.; Flohe, L.; Hofmann, B.; Lunsdorf, H.; Wissing, J.; Tomas, A.M. Specificity and kinetics of a mitochondrial peroxiredoxin of Leishmania infantum (2002), Free Radic. Biol. Med., 33, 1563-1574.
[Choi 2003] Choi, J.; Choi, S.; Choi, J.; Cha, M.K.; Kim, I.H.; Shin, W. Crystal structure of Escherichia coli thiol peroxidase in the oxidized state: insights into intramolecular disulfide formation and substrate binding in atypical 2-Cys peroxiredoxins (2003), J. Biol. Chem., 278, 49478-49486.
[Sekiya 2006] Sekiya, M.; Mulcahy, G.; Irwin, J.A.; Stack, C.M.; Donnelly, S.M.; Xu, W.; Collins, P.; Dalton, J.P. Biochemical characterisation of the recombinant peroxiredoxin (FhePrx) of the liver fluke, Fasciola hepatica (2006), FEBS Lett., 580, 5016-5022.
[Trujillo 2006] Trujillo, M.; Mauri, P.; Benazzi, L.; Comini, M.; De Palma, A.; Flohe, L.; Radi, R.; Stehr, M.; Singh, M.; Ursini, F.; Jaeger, T. The mycobacterial thioredoxin peroxidase can act as a one-cysteine peroxiredoxin (2006), J. Biol. Chem., 281, 20555-20566.
[Lamkemeyer 2006] Lamkemeyer, P.; Laxa, M.; Collin, V.; Li, W.; Finkemeier, I.; Schoettler, M.A.; Holtkamp, V.; Tognetti, V.B.; Issakidis-Bourguet, E.; Kandlbinder, A.; Weis, E.; Miginiac-Maslow, M.; Dietz, K.J. Peroxiredoxin Q of Arabidopsis thaliana is attached to the thylakoids and functions in context of photosynthesis (2006), Plant J., 45, 968-981.
[Vivancos 2005] Vivancos, A.P.; Castillo, E.A.; Biteau, B.; Nicot, C.; Ayte, J.; Toledano, M.B.; Hidalgo, E. A cysteine-sulfinic acid in peroxiredoxin regulates H2O2-sensing by the antioxidant Pap1 pathway (2005), Proc. Natl. Acad. Sci. USA, 102, 8875-8880.
[Piacenza 2008] Piacenza, L.; Peluffo, G.; Alvarez, M.N.; Kelly, J.M.; Wilkinson, S.R.; Radi, R. Peroxiredoxins play a major role in protecting Trypanosoma cruzi against macrophage- and endogenously-derived peroxynitrite (2008), Biochem. J., 410, 359-368.
[Wakita 2007] Wakita, M.; Masuda, S.; Motohashi, K.; Hisabori, T.; Ohta, H.; Takamiya, K. The significance of type II and PrxQ peroxiredoxins for antioxidative stress response in the purple bacterium Rhodobacter sphaeroides (2007), J. Biol. Chem., 282, 27792-27801.
[Jara 2007] Jara, M.; Vivancos, A.P.; Calvo, I.A.; Moldon, A.; Sanso, M.; Hidalgo, E. The peroxiredoxin Tpx1 is essential as a H2O2 scavenger during aerobic growth in fission yeast (2007), Mol. Biol. Cell, 18, 2288-2295.
[Parsonage 2008] Parsonage, D.; Karplus, P.A.; Poole, L.B. Substrate specificity and redox potential of AhpC, a bacterial peroxiredoxin (2008), Proc. Natl. Acad. Sci. USA, 105, 8209-8214.
[Hugo 2009] Hugo, M.; Turell, L.; Manta, B.; Botti, H.; Monteiro, G.; Netto, L.E.; Alvarez, B.; Radi, R.; Trujillo, M. Thiol and sulfenic acid oxidation of AhpE, the one-cysteine peroxiredoxin from Mycobacterium tuberculosis: kinetics, acidity constants, and conformational dynamics (2009), Biochemistry, 48, 9416-9426.
[Donnelly 2008] Donnelly, S.; Stack, C.M.; ONeill, S.M.; Sayed, A.A.; Williams, D.L.; Dalton, J.P. Helminth 2-Cys peroxiredoxin drives Th2 responses through a mechanism involving alternatively activated macrophages (2008), FASEB J., 22, 4022-4032.
[Trujillo 2008] Trujillo, M.; Ferrer-Sueta, G.; Radi, R. Kinetic studies on peroxynitrite reduction by peroxiredoxins (2008), Methods Enzymol., 441, 173-196.
[Suttiprapa 2008] Suttiprapa, S.; Loukas, A.; Laha, T.; Wongkham, S.; Kaewkes, S.; Gaze, S.; Brindley, P.J.; Sripa, B. Characterization of the antioxidant enzyme, thioredoxin peroxidase, from the carcinogenic human liver fluke, Opisthorchis viverrini (2008), Mol. Biochem. Parasitol., 160, 116-122.
[Cong 2009] Cong, M.; Ni, D.; Song, L.; Wang, L.; Zhao, J.; Qiu, L.; Li, L. Molecular cloning, characterization and mRNA expression of peroxiredoxin in Zhikong scallop Chlamys farreri (2009), Mol. Biol. Rep., 36, 1451-1459.
[Hu 2010] Hu, Z.; Lee, K.S.; Choo, Y.M.; Yoon, H.J.; Lee, S.M.; Lee, J.H.; Kim, D.H.; Sohn, H.D.; Jin, B.R. Molecular cloning and characterization of 1-Cys and 2-Cys peroxiredoxins from the bumblebee Bombus ignitus (2010), Comp. Biochem. Physiol. B, 155, 272-280.
[Sutton 2010] Sutton, D.L.; Loo, G.H.; Menz, R.I.; Schuller, K.A. Cloning and functional characterization of a typical 2-Cys peroxiredoxin from southern bluefin tuna (Thunnus maccoyii) (2010), Comp. Biochem. Physiol. B, 156, 97-106.
[Kashima 2003] Kashima, Y.; Ishikawa, K. Alkyl hydroperoxide reductase dependent on thioredoxin-like protein from Pyrococcus horikoshii (2003), J. Biochem., 134, 25-29.
[Kawakami 2004] Kawakami, R.; Sakuraba, H.; Kamohara, S.; Goda, S.; Kawarabayasi, Y.; Ohshima, T. Oxidative stress response in an anaerobic hyperthermophilic archaeon Presence of a functional peroxiredoxin in Pyrococcus horikoshii (2004), J. Biochem., 136, 541-547 .
[Kong 2000] Kong, W.; Shiota, S.; Shi, Y.; Nakayama, H.; Nakayama, K. A novel peroxiredoxin of the plant Sedum lineare is a homologue of Escherichia coli bacterioferritin co-migratory protein Bcp (2000), Biochem. J., 351, 107-114 .
[Jeong 2000] Jeong, W.; Cha, M.K.; Kim, I.H. Thioredoxin-dependent hydroperoxide peroxidase activity of bacterioferritin comigratory protein (BCP) as a new member of the thiol-specific antioxidant protein (TSA)/alkyl hydroperoxide peroxidase C (AhpC) family (2000), J. Biol. Chem., 275, 2924-2930 .
[Nusai 2017] Nusai, K.; Doungdee, P.; Rungrotmongkol, T. Study of drug likeness of praziquantel derivatives for the inhibition of thioredoxin peroxidase and aspartic protease in Opisthorchis viverrini by molecular docking method (2017), Curr. Appl. Sci. Technol., 17, 87-102 .